Pathway: pyridoxine 5'-phosphate biosynthesis
Organism: Coxiella burnetii (strain Dugway 5J108-111)

Class: Cofactor biosynthesis

Sub-pathway: pyridoxine 5'-phosphate from D-erythrose 4-phosphate
Step 2 of 5: Erythronate-4-phosphate dehydrogenase, gene pdxB (CBUD_0041), UniProt A9KEY5, EC 1.1.1.290
  4-phospho-D-erythronate + NAD(+) = (R)-3-hydroxy-2-oxo-4-phosphooxybutanoate + NADH + H(+) [RHEA:18829]
  Location: Cytoplasm
  Function: Catalyzes the oxidation of erythronate-4-phosphate to 3-hydroxy-2-oxo-4-phosphonooxybutanoate.
  Evidence for the pathway: by sequence model
Step 3 of 5: Phosphoserine aminotransferase, gene serC (CBUD_1538), UniProt A9KCT6, EC 2.6.1.52
  O-phospho-L-serine + 2-oxoglutarate = 3-phosphooxypyruvate + L-glutamate [RHEA:14329]
  4-(phosphooxy)-L-threonine + 2-oxoglutarate = (R)-3-hydroxy-2-oxo-4-phosphooxybutanoate + L-glutamate [RHEA:16573]
  Cofactors: pyridoxal 5'-phosphate
  Location: Cytoplasm
  Function: Catalyzes the reversible conversion of 3-phosphohydroxypyruvate to phosphoserine and of 3-hydroxy-2-oxo-4-phosphonooxybutanoate to phosphohydroxythreonine.
  Evidence for the pathway: by sequence model
Step 5 of 5: Pyridoxine 5'-phosphate synthase, gene pdxJ (CBUD_0488), UniProt A9KFA7, EC 2.6.99.2
  3-amino-2-oxopropyl phosphate + 1-deoxy-D-xylulose 5-phosphate = pyridoxine 5'-phosphate + phosphate + 2 H2O + H(+) [RHEA:15265]
  Location: Cytoplasm
  Function: Catalyzes the complicated ring closure reaction between the two acyclic compounds 1-deoxy-D-xylulose-5-phosphate (DXP) and 3-amino-2-oxopropyl phosphate (1-amino-acetone-3-phosphate or AAP) to form pyridoxine 5'-phosphate (PNP) and inorganic phosphate.
  Evidence for the pathway: by sequence model
